YET1 (SGD:S000001548)
Organism: Saccharomyces cerevisiae S288C
Type: Gene Ontology causal activity model

Annotated activities:
- YET1 has no recorded biological process [GO_REF:0000015]
- YET1 has no recorded molecular function [GO_REF:0000015]
Other statements:
- YET1 (located in endoplasmic reticulum) [PMID 14562095]